Regulator: PF-5274857
Type: chemical
Organism: Homo sapiens
Identifier: CID:56956240

Targets:
PF-5274857 (chemical) down-regulates SMO by chemical inhibition. Other